Regulon: CggR regulon
Species: Lactobacillus brevis ATCC 367
Database: RegPrecise 3
Biological process: Glycolysis
Effector: Fructose-1,6-bisphosphate
Regulator family: SorC
Regulator locus tag: LVIS_0660
Regulog: CggR - Lactobacillaceae
Regulator type: Transcription factor
Regulation mode: repressor
Size: 5 genes in 1 operons
Method: comparative genomics reconstruction; positions are relative to the first gene's start codon

Regulated operons:
- cggR-gap-pgk-tpiA-enoA1. Site: TGCATGAGGATTGGCAATGGGTAGAGGCCATCATGCC at 1 (score 6.5). Genes: cggR (LVIS_0660): Transcriptional regulator of central glycolytic gene, SorC family; gap (LVIS_0661): NAD-dependent glyceraldehyde-3-phosphate dehydrogenase (EC 1.2.1.12); pgk (LVIS_0662): Phosphoglycerate kinase (EC 2.7.2.3); tpiA (LVIS_0663): Triosephosphate isomerase (EC 5.3.1.1); enoA1 (LVIS_0664): Enolase (EC 4.2.1.11).
